Reaction catalysed:
- ATP + (ribonucleotide)n-3'-hydroxyl + 5'-phospho-(ribonucleotide)m = (ribonucleotide)n+m + AMP + diphosphate
Cofactors recorded on its proteins: Mg(2+) (10), Mn(2+) (8)

Swiss-Prot proteins (18 in 15 organisms):
- Arabidopsis thaliana (Mouse-ear cress): RNL (Q0WL81)
- Autographa californica nuclear polyhedrosis virus (AcMNPV): PNK/PNL (P41476)
- Bacteriophage TS2126: RlnA (C0HM52)
- Bos taurus (Bovine): RLIG1 (Q2KJ69)
- Candida albicans (strain SC5314 / ATCC MYA-2876) (Yeast): LIG1 (P43075)
- Danio rerio (Zebrafish) (Brachydanio rerio): zgc:103499 (Q5PR55)
- Enterobacteria phage T4 (Bacteriophage T4): Y10A (P32277), 63 (P00971)
- Homo sapiens (Human): RLIG1 (Q8N999)
- Mus musculus (Mouse): Rlig1 (Q8BHN7)
- Pongo abelii (Sumatran orangutan) (Pongo pygmaeus abelii): Q5RFG5
- Rattus norvegicus (Rat): Q6AXM9
- Saccharomyces cerevisiae (strain ATCC 204508 / S288c) (Baker's yeast): TRL1 (P09880)
- Schizosaccharomyces pombe (strain 972 / ATCC 24843) (Fission yeast): trl1 (Q10313)
- Trypanosoma brucei brucei: REL1 (P86926), REL2 (P86924)
- Trypanosoma brucei brucei (strain 927/4 GUTat10.1): REL1 (P86927), REL2 (P86925)

This is EC 6.5.1.3, RNA ligase (ATP).
Other names: polyribonucleotide synthase (ATP); ribonucleic ligase
Class: Ligases (EC 6.-.-.-) > Forming phosphoric ester bonds (EC 6.5.-.-) > Forming phosphoric ester bonds (EC 6.5.1.-)
Comments:
- The enzyme catalyzes the ligation of RNA strands with 3'-hydroxyl and 5'-phosphate termini, forming a phosphodiester and sealing certain types of single-strand breaks in RNA.
- Catalysis occurs by a three-step mechanism, starting with the activation of the enzyme by ATP, forming a phosphoramide bond between adenylate and a lysine residue.
- The adenylate group is then transferred to the 5'-phosphate terminus of the substrate, forming the capped structure 5'-(5'-diphosphoadenosine)-[RNA].
- Finally, the enzyme catalyzes a nucleophilic attack of the 3'-OH terminus on the capped terminus, which results in formation of the phosphodiester bond and release of the adenylate.
